an acyl-CoA (cpd40011) in ModelSEED biochemistry

formula C22H31N7O17P3RS, charge -4; SMILES *C(=O)SCCNC(=O)CCNC(=O)[C@H](O)C(C)(C)COP(=O)([O-])OP(=O)([O-])OC[C@H]1O[C@@H](n2cnc3c(N)ncnc32)[C@H](O)[C@@H]1OP(=O)([O-])[O-]

ChEBI 58342

Formed in:
- CoA + GTP + a carboxylate <=> Phosphate + GDP + H+ + an acyl-CoA (rxn48655)
- H2O [inside] + ATP [inside] + an acyl-CoA [outside] => ADP [inside] + Phosphate [inside] + H+ [inside] + an acyl-CoA [inside] (rxn48960)
- ATP + CoA + a carboxylate <=> PPi + AMP + H+ + an acyl-CoA (rxn49617)
- CoA + a 2-oxocarboxylate + 2 oxidized [2Fe-2S]-[ferredoxin] <=> CO2 + H+ + an acyl-CoA + 2 reduced [2Fe-2S]-[ferredoxin] (rxn51528)
- CoA + 5'-Acylphosphoadenosine <=> AMP + H+ + an acyl-CoA (rxn54180)
Consumed in:
- a 2-acyl-sn-glycero-3-phosphocholine + an acyl-CoA <=> CoA + a 1,2-diacyl-sn-glycero-3-phosphocholine (rxn48612)
- 1-Alkenylglycerophosphocholine + an acyl-CoA <=> CoA + 1-O-(1Z-alkenyl)-2-acyl-sn-glycero-3-phosphocholine (rxn48614)
- a 1,2-diacyl-sn-glycerol + an acyl-CoA <=> CoA + a triacyl-sn-glycerol (rxn48650)
- Retinol + an acyl-CoA <=> CoA + Retinyl ester (rxn48686)
- a 1-acyl-sn-glycero-3-phosphocholine + an acyl-CoA <=> CoA + a 1,2-diacyl-sn-glycero-3-phosphocholine (rxn48796)
- Acetate + H+ + an acyl-CoA <=> Acetyl-CoA + a carboxylate (rxn48830)
- 2-Acyl-sn-glycerol 3-phosphate + an acyl-CoA <=> CoA + a 1,2-diacyl-sn-glycero-3-phosphate (rxn48892)
- Glycerol-3-phosphate + an acyl-CoA <=> CoA + 1-Acyl-sn-glycerol 3-phosphate (rxn48978)
- 1-Alkenylglycerophosphoethanolamine + an acyl-CoA <=> CoA + 1-O-(1Z-alkenyl)-2-acyl-sn-glycero-3-phosphoethanolamine (rxn49046)
- a 2-acylglycerol + an acyl-CoA <=> CoA + a 1,2-diacylglycerol (rxn49089)
- Glycerone-phosphate + an acyl-CoA <=> CoA + Acylglycerone phosphate (rxn49157)
- Cholesterol + an acyl-CoA <=> CoA + Cholesterol ester (rxn49161)
- L-Glutamine + an acyl-CoA <=> CoA + H+ + N-Acyl-L-glutamine (rxn49210)
- 1-Acyl-sn-glycerol 3-phosphate + an acyl-CoA <=> CoA + a 1,2-diacyl-sn-glycero-3-phosphate (rxn49296)
- Glycine + an acyl-CoA <=> CoA + H+ + an N-acylglycine (rxn49313)
- Acetyl-CoA + an acyl-CoA <=> CoA + 3-Oxoacyl-CoA (rxn49421)
- 1-Alkyl-2-acetyl-sn-glycerol + an acyl-CoA <=> CoA + 1-O-Alkyl-2-acetyl-3-acyl-sn-glycerol (rxn49447)
- 1-Alkyl-sn-glycero-3-phosphocholine + an acyl-CoA <=> CoA + 1-O-alkyl-2-acyl-sn-glycero-3-phosphocholine (rxn49585)
- Tropine + an acyl-CoA <=> CoA + O-acyltropine (rxn49688)
- Pseudotropine + an acyl-CoA <=> CoA + O-acylpseudotropine (rxn49689)
- a 2-acylglycerol + an acyl-CoA <=> CoA + a 1,2-diacyl-sn-glycerol (rxn50119)
- an acyl-CoA + a 1-acyl-sn-glycero-3-phosphoethanolamine <=> CoA + a 1,2-diacyl-sn-glycero-3-phosphoethanolamine (rxn50128)
- an acyl-CoA + a 1-acyl-sn-glycero-3-phospho-L-serine <=> CoA + L-1-PHOSPHATIDYL-SERINE (rxn50151)
- 1-Acylglycerophosphoinositol + an acyl-CoA <=> CoA + L-1-phosphatidyl-inositols (rxn50152)
- an acyl-CoA + 1-acyl-sn-glycero-3-phospho-(1'-sn-glycerol) <=> CoA + Phosphatidylglycerol (rxn50153)
- Lanosterol + an acyl-CoA <=> CoA + lanosteryl ester (rxn50194)
- Ergosterol + an acyl-CoA <=> CoA + ergosterol-ester (rxn50195)
- Glycerol-3-phosphate + an acyl-CoA <=> CoA + 2-Acyl-sn-glycerol 3-phosphate (rxn50208)
- an acyl-CoA + a 2-acyl-sn-glycero-3-phospho-D-myo-inositol <=> CoA + L-1-phosphatidyl-inositols (rxn50368)
- an acyl-CoA + 1'-[1,2-diacyl-sn-glycero-3-phospho],3'-[1-acyl-sn-glycero-3-phospho]-glycerol <=> CoA + a cardiolipin (rxn50427)
- 1-(1-Alkenyl)-sn-glycero-3-phosphate + an acyl-CoA <=> CoA + 1-O-(1Z-alkenyl)-2-acyl-sn-glycero-3-phosphate (rxn50482)
- 1-O-alkyl-sn-glycero-3-phosphate + an acyl-CoA <=> CoA + 1-O-alkyl-2-acyl-sn-glycero-3-phosphate (rxn50489)
- 1-Acyl-sn-glycerols + an acyl-CoA <=> CoA + a 1,2-diacyl-sn-glycerol (rxn50817)
- an acyl-CoA + 1',3'-bis-[1-acyl-sn-glycero-3-phospho]-glycerol <=> CoA + 1'-[1,2-diacyl-sn-glycero-3-phospho],3'-[1-acyl-sn-glycero-3-phospho]-glycerol (rxn50986)
- an acyl-CoA + a 2,3-diacyl-sn-glycerol <=> CoA + a triacyl-sn-glycerol (rxn51073)
- an acyl-CoA + 1,3-diacyl-sn-glycerol <=> CoA + a triacyl-sn-glycerol (rxn51074)
- Glyceride + an acyl-CoA <=> CoA + a 1,2-diacylglycerol (rxn51093)
- 1-O-alkyl-2-acyl-sn-glycerol + an acyl-CoA <=> CoA + 1-O-alkyl-2,3-diacyl-sn-glycerol (rxn51164)
- Zymosterol + an acyl-CoA <=> CoA + zymosterol ester (rxn51396)
- Episterol + an acyl-CoA <=> CoA + an episterol ester (rxn51397)
- H+ + Malonyl-acyl-carrierprotein- + an acyl-CoA <=> CoA + CO2 + 3-Oxoacyl-[acyl-carrier protein] (rxn51919)
- Carnitine + an acyl-CoA <=> CoA + O-Acylcarnitine (rxn52015)
- 1-phosphatidyl-myo-inositol 2-mannose + an acyl-CoA <=> CoA + a 1,2-diacyl-sn-glycero-3-phospho-[alpha-D-6-acyl-mannopyranosyl-(1<->6)-D-myo-inositol] (rxn52464)
- H2O + an acyl-CoA <=> Adenosine 3-5-bisphosphate + 2 H+ + an acyl-4'-phosphopantetheine (rxn52874)
- H+ + Malonyl-CoA + an acyl-CoA <=> CoA + CO2 + 3-Oxoacyl-CoA (rxn52920)
- CPD-19886 + an acyl-CoA <=> CoA + Phosphatidyl-myo-inositol-Man-6-acyl-Man (rxn53312)
- an acyl-CoA + L-lysyl-[protein] <=> CoA + H+ + N(6)-acyl-L-lysyl-[protein] (rxn53596)
- H2O + a 1,2-saturated acyl-CoA + an acyl-CoA <=> 2 CoA + H+ + CPD-19853 (rxn54001)
- Glycerophosphocholine + an acyl-CoA <=> CoA + a monoacyl-sn-glycero-3-phosphocholine (rxn54473)
- Glycerophosphocholine + an acyl-CoA <=> CoA + a 1-acyl-sn-glycero-3-phosphocholine (rxn54477)
- Glycerophosphoethanolamine + an acyl-CoA <=> CoA + a monoacyl-sn-glycero-3-phosphoethanolamine (rxn55197)
- an acyl-CoA + L-cysteinyl-[protein] <=> CoA + an S-acyl-L-cysteinyl-[protein] (rxn55452)
- H2O + an acyl-CoA <=> CoA + a carboxylate (rxn56918)